IGF2-mediated signaling pathways in CKD
From renal development to pathology: An analysis of the multilevel role of insulin-like growth factor 2 (Review). Yuping Sun, et al. Mol Med Rep. 2026 Jan;33(1). PMC12598457, F2

Role of IGF2-mediated signaling pathways in CKD. This figure delineates the dual roles of IGF2 signaling in CKD, encompassing both primary and hyperglycemia-induced secondary mechanisms. In primary CKD, IGF2 binding to IGF1R activates PI3K/Akt and MAPK pathways, promoting podocyte detachment, mesangial cell hypertrophy and excessive ECM accumulation, ultimately compromising glomerular filtration barrier integrity. Furthermore, IGF2 synergizes with TGF-β to upregulate fibronectin and type I collagen, accelerating renal fibrosis. Conversely, signaling through IGF2R activates the GSK3 pathway, inducing anti-inflammatory macrophage differentiation and modulating mitochondrial metabolism, which may confer protective effects. In hyperglycemia-induced CKD, IGF2 binding to IGF1R and IR-A drives pathological mesangial cell proliferation and ECM accumulation. This process is exacerbated by loss of PTEN-mediated negative feedback. Concurrently, SPARC is upregulated as a compensatory repair mechanism. Additionally, hyperglycemia enhances autocrine IGF2 secretion by CD34+ TIP cells, facilitating phenotype maintenance and angiogenesis. These findings underscore the multifaceted role of IGF2 in CKD pathophysiology, highlighting its potential as a therapeutic target. IGF, insulin-like growth factor; CKD, chronic kidney disease; IGF1R/IGF2R, IGF1/2 receptor; OXPHOS, oxidative phosphorylation; v-ATPase, vacuolar-type ATPase; TIP cell, tip endothelial cell; SPARC, secreted protein acidic and rich in cysteine; IR-A, insulin receptor isoform A; ECM, extracellular matrix; PTEN, phosphatase and tensin homolog on chromosome 10

Possible Homo sapiens genes, matched automatically to the figure's text: IGF2, IGF2R, IGF1R, SPARC, PTEN, CD34
